Complexity of the miRNA-mRNA interactome network in rat soleus muscles with cardiac cachexia
Integration of miRNA and mRNA expression profiles reveals microRNA-regulated networks during muscle wasting in cardiac cachexia. Leonardo N. Moraes, et al. Sci Rep. 2017;7:6998. PMC5539204, F6

Complexity of the miRNA-mRNA interactome network in rat soleus muscles with cardiac cachexia. The regulatory network displays predicted and validated interactions between miRNAs (rectangle) and mRNAs (elliptic) deregulated from TLDA and microarray experiments generated by using a fold-change cutoff <1.5, P < 0.05 and enrichment with physical and pathway protein-protein interaction by Cytoscape database.

Automatic matches of the figure's words to Homo sapiens gene names (unchecked): MMP16, ITGB1, LUM, COL22A1, SMOC2, TLN2
Automatic matches of the figure's words to Mus musculus gene names (unchecked): Mmp16, Itgb1, Lum, Col22a1, Smoc2, Tln2
